methanesulfinate (cpd33079) in ModelSEED biochemistry

formula CH3O2S, charge -1, mass 79.093; SMILES CS(=O)[O-]; InChIKey XNEFVTBPCXGIRX-UHFFFAOYSA-M

MetaCyc CPD-15551; ChEBI 133603

Formed in:
- O2 + FMNH2 + Dimethyl sulfone => H2O + FMN + Formaldehyde + H+ + methanesulfinate (rxn45564, EC 1.14.14.35)
Consumed in:
- O2 + FMNH2 + methanesulfinate => H2O + FMN + methanesulfonate (rxn46387)